Periodontal disease
KEGG disease H01408
Category: Bacterial infectious disease

During the early stages of the periodontal disease, saccharolytic, aerobic Streptococcus spp. and other bacteria adhere to and colonize the tooth enamel and root surface. This sets the stage for Fusobacterium nucleatum to coaggregate with these early colonizers and to permit late colonizers, including dental pathogens, to eventually form a biofilm. These complex interactions result in the release of factors that lead to tooth decay. Physical interaction is very specific among various genera in this complex microbial community. Due to the unusual length, adhesive nature, and other cell surface properties of F. nucleatum, periodontal disease-causing bacteria such as Porphyromonas gingivalis, Bacteroides forsythus, Aggregatibacter actinomycetemcomitans, Treponema denticola, and Streptococcus spp. aggregate and thrive; hence, F. nucleatum is thought of as a 'bridge bacterium'.

Pathogens:
* Fusobacterium nucleatum
* Porphyromonas gingivalis
* Treponema denticola
* Treponema putidum
* Treponema sp. OMZ 838
* Aggregatibacter actinomycetemcomitans
* Olsenella uli
* Cryptobacterium curtum

Parent group:
* Anaerobic infection

Classification:
* Human diseases in ICD-11 classification > 13 Diseases of the digestive system > Diseases or disorders of orofacial complex > DA0C  Periodontal disease
* Genome-based classification of infectious diseases > Bacterial infections > Infections caused by bacteria

Cross-references:
* ICD-11: DA0C
* MeSH: D010510

References:
* Kapatral V et al. Genome sequence and analysis of the oral bacterium Fusobacterium nucleatum strain ATCC 25586. J Bacteriol 184:2005-18 (2002) doi:10.1128/JB.184.7.2005-2018.2002
* Nelson KE et al. Complete genome sequence of the oral pathogenic Bacterium porphyromonas gingivalis strain W83. J Bacteriol 185:5591-601 (2003) PMID:12949112 [pathogen]
* Naito M et al. Determination of the genome sequence of Porphyromonas gingivalis strain ATCC 33277 and genomic comparison with strain W83 revealed extensive genome rearrangements in P. gingivalis. DNA Res 15:215-25 (2008) PMID:18524787 [pathogen]
* Watanabe T et al. Complete genome sequence of the bacterium Porphyromonas gingivalis TDC60, which causes periodontal disease. J Bacteriol 193:4259-60 (2011) PMID:21705612 [pathogen]
* Seshadri R et al. Comparison of the genome of the oral pathogen Treponema denticola with other spirochete genomes. Proc Natl Acad Sci U S A 101:5646-51 (2004) PMID:15064399 [pathogen]
* Thiha K et al. Identification of periodontopathic bacteria in gingival tissue of Japanese periodontitis patients. Oral Microbiol Immunol 22:201-7 (2007) doi:10.1111/j.1399-302X.2007.00354.x
